Reaction: Cidofovir monophosphate + ATP = Cidofovir diphosphate + ADP
Not balanced or not checked.
Compounds:
- Cidofovir monophosphate (MNXM163339; sabiorkM:25391)
- ATP (MNXM3; chebi:30616), C10H12N5O13P3, charge -4, SMILES NC1=NC=NC2=C1N=CN2[C@@H]1O[C@H](COP(=O)([O-])OP(=O)([O-])OP(=O)([O-])[O-])[C@@H](O)[C@H]1O
- Cidofovir diphosphate (MNXM163782; sabiorkM:25376), C8H15N3O9P2, charge 0, SMILES N=C1C=CN(C[C@@H](CO)OCP(=O)(O)OP(=O)(O)O)C(O)=N1
- ADP (MNXM40333; chebi:456216), C10H12N5O10P2, charge -3, SMILES NC1=NC=NC2=C1N=CN2[C@@H]1O[C@H](COP(=O)([O-])OP(=O)([O-])[O-])[C@@H](O)[C@H]1O

The same reaction in each source database:
- SABIO-RK: ATP + Cidofovir monophosphate = ADP + Cidofovir diphosphate

Names: nucleoside-diphosphate kinase
EC numbers: 2.7.4.6 (nucleoside-diphosphate kinase)
Source identifiers: SABIO-RK 10475
MetaNetX MNXR129750
